armepavine
Homo sapiens, Comparative Toxicogenomics Database, MeSH C064689

Effects on cell and tissue processes:
- armepavine inhibits the reaction [[osteum affects triglyceride metabolic process] which results in increased abundance of Triglycerides], in Hep G2 Cells (PMID 33596472)
